Regulated entity: UTY
Type: protein
Organism: Homo sapiens
Identifier: O14607
Protein name: Histone demethylase UTY

Curated causal relations that act on it:
1. 2-oxoglutarate(2-) (small molecule) up-regulates the activity of UTY by chemical activation.
  Evidence (PMID 29981745): Histone lysine demethylases (KDMs) are 2-oxoglutarate-dependent dioxygenases (2-OGDDs) that regulate gene expression by altering chromatin structure.  2-OG is a central intermediate of the Krebs cycle, where it is produced by isocitrate dehydrogenase (IDH) isoenzymes 2 and 3.